MNXR151212: reaction in the MetaNetX namespace

Reaction: 2 PMF (MNXM01) [side 1] + plastoquinol-9 (MNXM6387) [side 1] = 2 PMF (MNXM01) [side 2] + plastoquinone-9 (MNXM732531) [side 1] + 2 e(-) (MNXM861) [side 1]
Not balanced or not checked. Transport between compartments.

The same reaction in each source database:
- MetaCyc RXN-15447: a plastoquinone [inside] + 2 E- [inside] + 2 H+ [outside] => a plastoquinol [inside]
